Phenytoin
Sapajus apella, Comparative Toxicogenomics Database, MeSH D010672

Phenytoin affects the expression of protein:
- MMP1 (PMID 18166100)

Phenytoin results in increased expression of protein:
- MMP2 (PMID 18166100)
